Reaction: allyl thiocyanate (MNXM117624) + sulfate (MNXM58) = (Z)-N-(sulfonatooxy)prop-2-enimidothioate (MNXM14349)
Mass and charge balanced.
Compounds:
- allyl thiocyanate (MNXM117624; chebi:183082), C4H5NS, charge 0, SMILES C=CCSC#N
- sulfate (MNXM58; chebi:16189), O4S, charge -2, SMILES O=S(=O)([O-])[O-]
- (Z)-N-(sulfonatooxy)prop-2-enimidothioate (MNXM14349; chebi:183062), C4H5NO4S2, charge -2, SMILES C=CC/C([S-])=N/OS(=O)(=O)[O-]

The same reaction in each source database:
- KEGG: N-(Sulfonatooxy)prop-2-enimidothioate <=> Prop-2-enylthiocyanate + Sulfate
- MetaCyc: N-(sulfonatooxy)prop-2-enimidothioate => allyl thiocyanate + sulfate
- Rhea: (Z)-N-(sulfonatooxy)prop-2-enimidothioate = allyl thiocyanate + sulfate

Names: N-(sulfonatooxy)prop-2-enimidothioate sulfate-lyase (prop2-enylthiocyanate-forming); N-(sulfonatooxy)prop-2-enimidothioate sulfolyase
EC numbers: 4.8.1.8 (N-(sulfonatooxy)prop-2-enimidothioate sulfolyase)
Source identifiers: KEGG R13133, MetaCyc RXN-22692, Rhea 69316
MetaNetX MNXR201244
